Glycolysis in Alkalilimnicola ehrlichii (strain ATCC BAA-1101 / DSM 17681 / MLHE-1)

Class: Carbohydrate degradation

Sub-pathway: D-glyceraldehyde 3-phosphate from glycerone phosphate
Step 1 of 1: Triosephosphate isomerase, gene tpiA (Mlg_1972), UniProt Q0A773, EC 5.3.1.1
  D-glyceraldehyde 3-phosphate = dihydroxyacetone phosphate [RHEA:18585]
  Location: Cytoplasm
  Evidence for the pathway: by sequence model

Sub-pathway: pyruvate from D-glyceraldehyde 3-phosphate
Step 2 of 5: Phosphoglycerate kinase, gene pgk (Mlg_2842), UniProt Q0A4Q5, EC 2.7.2.3
  (2R)-3-phosphoglycerate + ATP = (2R)-3-phospho-glyceroyl phosphate + ADP [RHEA:14801]
  Location: Cytoplasm
  Evidence for the pathway: by sequence model
Step 3 of 5: 2,3-bisphosphoglycerate-dependent phosphoglycerate mutase, gene gpmA (Mlg_1323), UniProt Q0A915, EC 5.4.2.11
  (2R)-2-phosphoglycerate = (2R)-3-phosphoglycerate [RHEA:15901]
  Function: Catalyzes the interconversion of 2-phosphoglycerate and 3-phosphoglycerate.
  Evidence for the pathway: by sequence model
Step 4 of 5: Enolase, gene eno (Mlg_1839), UniProt Q0A7K4, EC 4.2.1.11
  (2R)-2-phosphoglycerate = phosphoenolpyruvate + H2O [RHEA:10164]
  Cofactors: Mg(2+)
  Location: Cytoplasm. Secreted. Cell surface
  Function: Catalyzes the reversible conversion of 2-phosphoglycerate (2-PG) into phosphoenolpyruvate (PEP). It is essential for the degradation of carbohydrates via glycolysis.
  Evidence for the pathway: by sequence model
